MNXR118530: oroxylin A 7-O-glucuronidase

Reaction: D-glucuronate + H(+) + oroxylin A = oroxylin A 7-O-beta-D-glucuronate + H2O
Mass and charge balanced.
Compounds:
- D-glucuronate (MNXM1105765; chebi:58720), C6H9O7, charge -1, SMILES O=C([O-])[C@H]1OC(O)[C@H](O)[C@@H](O)[C@@H]1O
- H(+) (MNXM1; mnx:PROTON), H, charge 1, SMILES [H+]
- oroxylin A (MNXM7611; chebi:77939), C16H11O5, charge -1, SMILES COC1=C([O-])C=C2OC(C3=CC=CC=C3)=CC(=O)C2=C1O
- oroxylin A 7-O-beta-D-glucuronate (MNXM43271; chebi:61674), C22H19O11, charge -1, SMILES COC1=C(O[C@@H]2O[C@H](C(=O)[O-])[C@@H](O)[C@H](O)[C@H]2O)C=C2OC(C3=CC=CC=C3)=CC(=O)C2=C1O
- H2O (WATER; mnx:WATER), H2O, charge 0, SMILES [H]O[H]
EC numbers: 3.2.1.167 (baicalin-beta-D-glucuronidase)

The same reaction in each source database:
- MetaCyc RXN-14111 (oroxylin A 7-O-glucuronidase): oroxylin A 7-O-beta-D-glucuronate + H2O => oroxylin A + D-glucopyranuronate
- Rhea 30475: oroxylin A 7-O-beta-D-glucuronate + H2O = oroxylin A + D-glucuronate + H(+)
- ModelSEED rxn43766 (oroxylin A 7-O-glucuronidase): H2O + oroxylin A 7-O-beta-D-glucuronate = Glucuronate + 5,7-dihydroxy-6-methoxy-2-phenylchromen-4-one
